cis-cyclopropane fatty acid (CFA) biosynthesis

Organism: Escherichia coli K-12 MG1655
Source: EcoCyc 27.1

Reaction steps:
1. S-adenosyl-L-methionine + a [phospholipid] cis-olefinic fatty acid => a [phospholipid] fatty acid containing cis cyclopropane + S-adenosyl-L-homocysteine + H+ (EC 2.1.1.79; 2.1.1.79-RXN)
   enzyme: cyclopropane fatty acyl phospholipid synthase, encoded by cfa (b1661); cofactors: hydrogen carbonate; inhibited by p-hydroxymercuribenzoate, 5,5'-dithio-bis-2-nitrobenzoate, A9145C, S-adenosyl-L-homocysteine (competitive), borate (competitive), dioctylamine (competitive), N-ethylmaleimide, sinefungin; Km S-adenosyl-L-methionine 70 µM, S-adenosyl-L-methionine 70.5 µM, S-adenosyl-L-methionine 90 µM, S-adenosyl-L-methionine 80 µM, S-adenosyl-L-methionine 89.4 µM; kcat S-adenosyl-L-methionine 0.0366667 /s, S-adenosyl-L-methionine 0.042 /s, S-adenosyl-L-methionine 0.067 /s, S-adenosyl-L-methionine 0.12 /s; evidence: experimental, PMID 1445840, 14661280, 15606764, 16104732, 16872920, 18501724, 20538038, 23954860, 30057024, 16216082. Note: S-adenosyl-L-methionine is the methyl donor for formation of the methylene moiety [PMID 380648].   The KM for bicarbonate is 49 µM [PMID 16104732].  The enzyme exhibits a short half life [PMID 8022273].

Genes (1): cfa

Identifier: PWY0-541
Pathway class: Cyclopropane Fatty Acids Biosynthesis
Evidence: experimental
References: PMID 380648

Summary:
Escherichia coli produces phospholipids in which the fatty acyl chains contain cyclopropane rings. These rings are formed by EC 2.1.1.79, which uses a methyl group from S-adenosyl-L-methionine to convert a double bond of an unsaturated fatty acyl chain within a lipid to a cyclopropane group. The enzyme acts only on cis double bonds. 

The physiological role of cyclopropane-containing fatty acyl chains (CFA) is to stabilize the membranes by increased ordering of the chains without sacrificing membrane fluidity. This can decrease the proton permeability of phospholipid bilayers, helping the bacteria survive acid shock [PMID 9310851, 18562182, 25804677]. In addition, the cyclopropane rings provide more rigid kinks in the lipid acyl chain compared to the double bonds and thus reduce the packing density of the membrane and enhance the membrane fluidity at low temperatures [PMID 36790194].

EC 2.1.1.79 (CFA synthase) is one of the few enzymes known to act on the nonpolar portion of phospholipids dispersed in a vesicle. The enzyme acts on a double bond of a phospholipid unsaturated fatty acid residue that is located 9-11 carbon atoms from the glycerol backbone of the molecule [PMID 380648, 7024727, 1445840, 9409147, 9882672]. CFA synthase from Escherichia coli exhibits activity toward phosphatidylglycerol, phosphatidylethanolamine, cardiolipin, and phosphatidylcholine [PMID 380648].

The Escherichia coli enzyme is used as a model system for the development of small-molecule inhibitors of cyclopropane mycolic acid synthases of Mycobacterium tuberculosis.
